MNXR119564: reaction in the MetaNetX namespace

Reaction: diphosphate (MNXM11) + 2,4,6-octatrienyl-2-amino-3-hydroxycyclopent-2-enone (MNXM148618) + AMP (MNXM728294) = 2-amino-3-hydroxycyclopent-2-enone (MNXM1368212) + (2E,4E,6E)-oct-2,4,6-trienoate (MNXM148617) + ATP (MNXM3)
Mass and charge balanced.
Compounds:
- diphosphate (MNXM11; chebi:33019), HO7P2, charge -3, SMILES [H]OP(=O)([O-])OP(=O)([O-])[O-]
- 2,4,6-octatrienyl-2-amino-3-hydroxycyclopent-2-enone (MNXM148618; metacycM:CPD-16941), C13H15NO3, charge 0, SMILES C/C=C/C=C/C=C/C(=O)NC1=C(O)CCC1=O
- AMP (MNXM728294; chebi:456215), C10H12N5O7P, charge -2, SMILES NC1=NC=NC2=C1N=CN2[C@@H]1O[C@H](COP(=O)([O-])[O-])[C@@H](O)[C@H]1O
- 2-amino-3-hydroxycyclopent-2-enone (MNXM1368212; metacycM:CPD-16935), C5H7NO2, charge 0, SMILES NC1=C(O)CCC1=O
- (2E,4E,6E)-oct-2,4,6-trienoate (MNXM148617; metacycM:CPD-16939), C8H9O2, charge -1, SMILES C/C=C/C=C/C=C/C(=O)[O-]
- ATP (MNXM3; chebi:30616), C10H12N5O13P3, charge -4, SMILES NC1=NC=NC2=C1N=CN2[C@@H]1O[C@H](COP(=O)([O-])OP(=O)([O-])OP(=O)([O-])[O-])[C@@H](O)[C@H]1O
EC numbers: 6.3.1

The same reaction in each source database:
- MetaCyc RXN-15717: 2-amino-3-hydroxycyclopent-2-enone + (2E,4E,6E)-oct-2,4,6-trienoate + ATP => 2,4,6-octatrienyl-2-amino-3-hydroxycyclopent-2-enone + AMP + diphosphate
- ModelSEED rxn46738: ATP + 2-amino-3-hydroxycyclopent-2-enone + (2E,4E,6E)-2,4,6-octatrienoic acid = PPi + AMP + 2 H+ + 2,4,6-octatrienyl-2-amino-3-hydroxycyclopent-2-enone
